A human disease entry

[Genes]
  OCRL (OCRL inositol polyphosphate-5-phosphatase)

[Pathways]
  Inositol phosphate metabolism (hsa00562)
  Phosphatidylinositol signaling system (hsa04070)

Name of this disease: Lowe syndrome
KEGG disease H00692
Also called: Oculocerebrorenal Dystrophy (OCRL)
Category: Inherited metabolic disorder

Lowe Syndrome, or Oculocerebrorenal Dystrophy (OCRL) is a multisystem disorder characterised by anomalies affecting the eye, the nervous system and the kidney. This is a rare X-linked disorder caused by mutations in the OCRL1 gene which encodes the phosphatidylinositol (4, 5) biphosphate 5-phosphatase, present in the Golgi complex. The symptoms of Lowe syndrome include congenital cataracts and glaucoma, delay in neuropsychomotor development, cognitive deficits, and renal tubular abnormalities.

[Classification]
  Human diseases in ICD-11 classification > 05 Endocrine, nutritional or metabolic diseases > Metabolic disorders > Disorders of metabolite absorption or transport > 5C60  Disorders of amino acid absorption or transport

[Comment]
  Mutations in OCRL1 gene also cause Dent disease [DS:H00694].

[Cross-references]
  ICD-11: 5C60.0
  MeSH: D009800
  OMIM: 309000

[References]
  Loi M. Lowe syndrome. Orphanet J Rare Dis 1:16 (2006) doi:10.1186/1750-1172-1-16
  Maia ML et al. Lowe syndrome: report of five cases. J Bras Nefrol 32:216-22 (2010) doi:10.1590/S0101-28002010000200011
  Kawano T et al. Oculocerebrorenal syndrome of Lowe: three mutations in the OCRL1 gene derived from three patients with different phenotypes. Am J Med Genet 77:348-55 (1998) PMID:9632163 [OCRL]
